Reaction class: C1y-C5x:N1b+*-*+O5x:C1y+C1y-C1y+C1y
KEGG reaction class RC01848 (atom-type changes at the reaction centre, the different atoms and the matched atoms)

Substrate-product pairs:
- dTDP-4-acetamido-4,6-dideoxy-D-glucose / dTDP-4-oxo-6-deoxy-D-glucose

Reactions:
- dTDP-4-acetamido-4,6-dideoxy-D-glucose + 2-Oxoglutarate + CoA <=> dTDP-4-oxo-6-deoxy-D-glucose + L-Glutamate + Acetyl-CoA (R02772)
